PLAC8: innate immunity interactions
Curated in InnateDB. Organism: Homo sapiens.

EP300 interacts with PLAC8 (physical association; PLAC8 dna). chromatin immunoprecipitation assays, T cell, T-lymphocyte cell line, PMID 15286281
PLAC8 interacts with ELAVL1 (physical association; PLAC8 rna). anti bait coimmunoprecipitation, epithelial cell, cervical cell line, PMID 19322201